ICD-10 International Classification of Diseases (part 9 of 14)
KEGG BRITE hierarchy br08410

17. Congenital malformations, deformations and chromosomal abnormalities (Q00-Q99)
    Q89.0  Congenital malformations of spleen
    Q89.1  Congenital malformations of adrenal gland
    Q89.2  Congenital malformations of other endocrine glands
    Q89.3  Situs inversus
    Q89.4  Conjoined twins
    Q89.7  Multiple congenital malformations, not elsewhere classified
    Q89.8  Other specified congenital malformations
    Q89.9  Congenital malformation, unspecified
Q90-Q99  Chromosomal abnormalities, not elsewhere classified
  Q90  Down syndrome
    Q90.0  Trisomy 21, meiotic nondisjunction
    Q90.1  Trisomy 21, mosaicism (mitotic nondisjunction)
    Q90.2  Trisomy 21, translocation
    Q90.9  Down syndrome, unspecified
  Q91  Edwards syndrome and Patau syndrome
    Q91.0  Trisomy 18, meiotic nondisjunction
    Q91.1  Trisomy 18, mosaicism (mitotic nondisjunction)
    Q91.2  Trisomy 18, translocation
    Q91.3  Edwards syndrome, unspecified
    Q91.4  Trisomy 13, meiotic nondisjunction
    Q91.5  Trisomy 13, mosaicism (mitotic nondisjunction)
    Q91.6  Trisomy 13, translocation
    Q91.7  Patau syndrome, unspecified
  Q92  Other trisomies and partial trisomies of the autosomes, not elsewhere classified
    Q92.0  Whole chromosome trisomy, meiotic nondisjunction
    Q92.1  Whole chromosome trisomy, mosaicism (mitotic nondisjunction)
    Q92.2  Major partial trisomy
    Q92.3  Minor partial trisomy
    Q92.4  Duplications seen only at prometaphase
    Q92.5  Duplications with other complex rearrangements
    Q92.6  Extra marker chromosomes
    Q92.7  Triploidy and polyploidy
    Q92.8  Other specified trisomies and partial trisomies of autosomes
    Q92.9  Trisomy and partial trisomy of autosomes, unspecified
  Q93  Monosomies and deletions from the autosomes, not elsewhere classified
    Q93.0  Whole chromosome monosomy, meiotic nondisjunction
    Q93.1  Whole chromosome monosomy, mosaicism (mitotic nondisjunction)
    Q93.2  Chromosome replaced with ring or dicentric
    Q93.3  Deletion of short arm of chromosome 4
    Q93.4  Deletion of short arm of chromosome 5
    Q93.5  Other deletions of part of a chromosome
    Q93.6  Deletions seen only at prometaphase
    Q93.7  Deletions with other complex rearrangements
    Q93.8  Other deletions from the autosomes
    Q93.9  Deletion from autosomes, unspecified
  Q95  Balanced rearrangements and structural markers, not elsewhere classified
    Q95.0  Balanced translocation and insertion in normal individual
    Q95.1  Chromosome inversion in normal individual
    Q95.2  Balanced autosomal rearrangement in abnormal individual
    Q95.3  Balanced sex/autosomal rearrangement in abnormal individual
    Q95.4  Individuals with marker heterochromatin
    Q95.5  Individuals with autosomal fragile site
    Q95.8  Other balanced rearrangements and structural markers
    Q95.9  Balanced rearrangement and structural marker, unspecified
  Q96  Turner syndrome
    Q96.0  Karyotype 45,X
    Q96.1  Karyotype 46,X iso (Xq)
    Q96.2  Karyotype 46,X with abnormal sex chromosome, except iso (Xq)
    Q96.3  Mosaicism, 45,X/46,XX or XY
    Q96.4  Mosaicism, 45,X/other cell line(s) with abnormal sex chromosome
    Q96.8  Other variants of Turner syndrome
    Q96.9  Turner syndrome, unspecified
  Q97  Other sex chromosome abnormalities, female phenotype, not elsewhere classified
    Q97.0  Karyotype 47,XXX
    Q97.1  Female with more than three X chromosomes
    Q97.2  Mosaicism, lines with various numbers of X chromosomes
    Q97.3  Female with 46,XY karyotype
    Q97.8  Other specified sex chromosome abnormalities, female phenotype
    Q97.9  Sex chromosome abnormality, female phenotype, unspecified
  Q98  Other sex chromosome abnormalities, male phenotype, not elsewhere classified
    Q98.0  Klinefelter syndrome karyotype 47,XXY
    Q98.1  Klinefelter syndrome, male with more than two X chromosomes
    Q98.2  Klinefelter syndrome, male with 46,XX karyotype
    Q98.3  Other male with 46,XX karyotype
    Q98.4  Klinefelter syndrome, unspecified
    Q98.5  Karyotype 47,XYY
    Q98.6  Male with structurally abnormal sex chromosome
    Q98.7  Male with sex chromosome mosaicism
    Q98.8  Other specified sex chromosome abnormalities, male phenotype
    Q98.9  Sex chromosome abnormality, male phenotype, unspecified
  Q99  Other chromosome abnormalities, not elsewhere classified
    Q99.0  Chimera 46,XX/46,XY
    Q99.1  46,XX true hermaphrodite
    Q99.2  Fragile X chromosome
    Q99.8  Other specified chromosome abnormalities
    Q99.9  Chromosomal abnormality, unspecified

18. Symptoms, signs and abnormal clinical and laboratory findings, not elsewhere classified (R00-R99)
R00-R09  Symptoms and signs involving the circulatory and respiratory systems
  R00  Abnormalities of heart beat
    R00.0  Tachycardia, unspecified
    R00.1  Bradycardia, unspecified
    R00.2  Palpitations
    R00.8  Other and unspecified abnormalities of heart beat
  R01  Cardiac murmurs and other cardiac sounds
    R01.0  Benign and innocent cardiac murmurs
    R01.1  Cardiac murmur, unspecified
    R01.2  Other cardiac sounds
  R02  Gangrene, not elsewhere classified
  R03  Abnormal blood-pressure reading, without diagnosis
    R03.0  Elevated blood-pressure reading, without diagnosis of hypertension
    R03.1  Nonspecific low blood-pressure reading
  R04  Haemorrhage from respiratory passages
    R04.0  Epistaxis
    R04.1  Haemorrhage from throat
    R04.2  Haemoptysis
    R04.8  Haemorrhage from other sites in respiratory passages
    R04.9  Haemorrhage from respiratory passages, unspecified
  R05  Cough
  R06  Abnormalities of breathing
    R06.0  Dyspnoea
    R06.1  Stridor
    R06.2  Wheezing
    R06.3  Periodic breathing
    R06.4  Hyperventilation
    R06.5  Mouth breathing
    R06.6  Hiccough
    R06.7  Sneezing
    R06.8  Other and unspecified abnormalities of breathing
  R07  Pain in throat and chest
    R07.0  Pain in throat
    R07.1  Chest pain on breathing
    R07.2  Precordial pain
    R07.3  Other chest pain
    R07.4  Chest pain, unspecified
  R09  Other symptoms and signs involving the circulatory and respiratory systems
    R09.0  Asphyxia
    R09.1  Pleurisy
    R09.2  Respiratory arrest
    R09.3  Abnormal sputum
    R09.8  Other specified symptoms and signs involving the circulatory and respiratory systems
R10-R19  Symptoms and signs involving the digestive system and abdomen
  R10  Abdominal and pelvic pain
    R10.0  Acute abdomen
    R10.1  Pain localized to upper abdomen
    R10.2  Pelvic and perineal pain
    R10.3  Pain localized to other parts of lower abdomen
    R10.4  Other and unspecified abdominal pain
  R11  Nausea and vomiting
  R12  Heartburn
  R13  Dysphagia
  R14  Flatulence and related conditions
  R15  Faecal incontinence
  R16  Hepatomegaly and splenomegaly, not elsewhere classified
    R16.0  Hepatomegaly, not elsewhere classified
    R16.1  Splenomegaly, not elsewhere classified
    R16.2  Hepatomegaly with splenomegaly, not elsewhere classified
  R17  Unspecified jaundice
  R18  Ascites
  R19  Other symptoms and signs involving the digestive system and abdomen
    R19.0  Intra-abdominal and pelvic swelling, mass and lump
    R19.1  Abnormal bowel sounds
    R19.2  Visible peristalsis
    R19.3  Abdominal rigidity
    R19.4  Change in bowel habit
    R19.5  Other faecal abnormalities
    R19.6  Halitosis
    R19.8  Other specified symptoms and signs involving the digestive system and abdomen
R20-R23  Symptoms and signs involving the skin and subcutaneous tissue
  R20  Disturbances of skin sensation
    R20.0  Anaesthesia of skin
    R20.1  Hypoaesthesia of skin
    R20.2  Paraesthesia of skin
    R20.3  Hyperaesthesia
    R20.8  Other and unspecified disturbances of skin sensation
  R21  Rash and other nonspecific skin eruption
  R22  Localized swelling, mass and lump of skin and subcutaneous tissue
    R22.0  Localized swelling, mass and lump, head
    R22.1  Localized swelling, mass and lump, neck
    R22.2  Localized swelling, mass and lump, trunk
    R22.3  Localized swelling, mass and lump, upper limb
    R22.4  Localized swelling, mass and lump, lower limb
    R22.7  Localized swelling, mass and lump, multiple sites
    R22.9  Localized swelling, mass and lump, unspecified
  R23  Other skin changes
    R23.0  Cyanosis
    R23.1  Pallor
    R23.2  Flushing
    R23.3  Spontaneous ecchymoses
    R23.4  Changes in skin texture
    R23.8  Other and unspecified skin changes
R25-R29  Symptoms and signs involving the nervous and musculoskeletal systems
  R25  Abnormal involuntary movements
    R25.0  Abnormal head movements
    R25.1  Tremor, unspecified
    R25.2  Cramp and spasm
    R25.3  Fasciculation
    R25.8  Other and unspecified abnormal involuntary movements
  R26  Abnormalities of gait and mobility
    R26.0  Ataxic gait
    R26.1  Paralytic gait
    R26.2  Difficulty in walking, not elsewhere classified
    R26.3  Immobility
    R26.8  Other and unspecified abnormalities of gait and mobility
  R27  Other lack of coordination
    R27.0  Ataxia, unspecified
    R27.8  Other and unspecified lack of coordination
  R29  Other symptoms and signs involving the nervous and musculoskeletal systems
    R29.0  Tetany
    R29.1  Meningismus
    R29.2  Abnormal reflex
    R29.3  Abnormal posture
    R29.4  Clicking hip
    R29.6  Tendency to fall, not elsewhere classified
    R29.8  Other and unspecified symptoms and signs involving the nervous and musculoskeletal systems
R30-R39  Symptoms and signs involving the urinary system
  R30  Pain associated with micturition
    R30.0  Dysuria
    R30.1  Vesical tenesmus
    R30.9  Painful micturition, unspecified
  R31  Unspecified haematuria
  R32  Unspecified urinary incontinence
  R33  Retention of urine
  R34  Anuria and oliguria
  R35  Polyuria
  R36  Urethral discharge
  R39  Other symptoms and signs involving the urinary system
    R39.0  Extravasation of urine
    R39.1  Other difficulties with micturition
    R39.2  Extrarenal uraemia
    R39.8  Other and unspecified symptoms and signs involving the urinary system
R40-R46  Symptoms and signs involving cognition, perception, emotional state and behaviour
  R40  Somnolence, stupor and coma
    R40.0  Somnolence
    R40.1  Stupor
    R40.2  Coma, unspecified
  R41  Other symptoms and signs involving cognitive functions and awareness
    R41.0  Disorientation, unspecified
    R41.1  Anterograde amnesia
    R41.2  Retrograde amnesia
    R41.3  Other amnesia
    R41.8  Other and unspecified symptoms and signs involving cognitive functions and awareness
  R42  Dizziness and giddiness
  R43  Disturbances of smell and taste
    R43.0  Anosmia
    R43.1  Parosmia
    R43.2  Parageusia
    R43.8  Other and unspecified disturbances of smell and taste
  R44  Other symptoms and signs involving general sensations and perceptions
    R44.0  Auditory hallucinations
    R44.1  Visual hallucinations
    R44.2  Other hallucinations
    R44.3  Hallucinations, unspecified
    R44.8  Other and unspecified symptoms and signs involving general sensations and perceptions
  R45  Symptoms and signs involving emotional state
    R45.0  Nervousness
    R45.1  Restlessness and agitation
    R45.2  Unhappiness
    R45.3  Demoralization and apathy
    R45.4  Irritability and anger
    R45.5  Hostility
    R45.6  Physical violence
    R45.7  State of emotional shock and stress, unspecified
    R45.8  Other symptoms and signs involving emotional state
  R46  Symptoms and signs involving appearance and behaviour
    R46.0  Very low level of personal hygiene
    R46.1  Bizarre personal appearance
    R46.2  Strange and inexplicable behaviour
    R46.3  Overactivity
    R46.4  Slowness and poor responsiveness
    R46.5  Suspiciousness and marked evasiveness
    R46.6  Undue concern and preoccupation with stressful events
    R46.7  Verbosity and circumstantial detail obscuring reason for contact
    R46.8  Other symptoms and signs involving appearance and behaviour
R47-R49  Symptoms and signs involving speech and voice
  R47  Speech disturbances, not elsewhere classified
    R47.0  Dysphasia and aphasia
    R47.1  Dysarthria and anarthria
    R47.8  Other and unspecified speech disturbances
  R48  Dyslexia and other symbolic dysfunctions, not elsewhere classified
    R48.0  Dyslexia and alexia
    R48.1  Agnosia
    R48.2  Apraxia
    R48.8  Other and unspecified symbolic dysfunctions
  R49  Voice disturbances
    R49.0  Dysphonia
    R49.1  Aphonia
    R49.2  Hypernasality and hyponasality
    R49.8  Other and unspecified voice disturbances
R50-R69  General symptoms and signs
  R50  Fever of other and unknown origin
    R50.2  Drug-induced fever
    R50.8  Other specified fever
    R50.9  Fever, unspecified
  R51  Headache
  R52  Pain, not elsewhere classified
    R52.0  Acute pain
    R52.1  Chronic intractable pain
    R52.2  Other chronic pain
    R52.9  Pain, unspecified
  R53  Malaise and fatigue
  R54  Senility
  R55  Syncope and collapse
  R56  Convulsions, not elsewhere classified
    R56.0  Febrile convulsions
    R56.8  Other and unspecified convulsions
  R57  Shock, not elsewhere classified
    R57.0  Cardiogenic shock
    R57.1  Hypovolaemic shock
    R57.2  Septic shock
    R57.8  Other shock
    R57.9  Shock, unspecified
  R58  Haemorrhage, not elsewhere classified
  R59  Enlarged lymph nodes
    R59.0  Localized enlarged lymph nodes
    R59.1  Generalized enlarged lymph nodes
    R59.9  Enlarged lymph nodes, unspecified
  R60  Oedema, not elsewhere classified
    R60.0  Localized oedema
    R60.1  Generalized oedema
    R60.9  Oedema, unspecified
  R61  Hyperhidrosis
    R61.0  Localized hyperhidrosis
    R61.1  Generalized hyperhidrosis
    R61.9  Hyperhidrosis, unspecified
  R62  Lack of expected normal physiological development
    R62.0  Delayed milestone
    R62.8  Other lack of expected normal physiological development
    R62.9  Lack of expected normal physiological development, unspecified
  R63  Symptoms and signs concerning food and fluid intake
    R63.0  Anorexia
    R63.1  Polydipsia
    R63.2  Polyphagia
    R63.3  Feeding difficulties and mismanagement
    R63.4  Abnormal weight loss
    R63.5  Abnormal weight gain
    R63.6  Insufficient intake of food and water due to self neglect
    R63.8  Other symptoms and signs concerning food and fluid intake
  R64  Cachexia
  R65  Systemic Inflammatory Response Syndrome [SIRS]
    R65.0  Systemic Inflammatory Response Syndrome of infectious origin without organ failure
    R65.1  Systemic Inflammatory Response Syndrome of infectious origin with organ failure
    R65.2  Systemic Inflammatory Response Syndrome of non-infectious origin without organ failure
    R65.3  Systemic Inflammatory Response Syndrome of non-infectious origin with organ failure
    R65.9  Systemic Inflammatory Response Syndrome, unspecified
  R68  Other general symptoms and signs
    R68.0  Hypothermia, not associated with low environmental temperature
    R68.1  Nonspecific symptoms peculiar to infancy
    R68.2  Dry mouth, unspecified
    R68.3  Clubbing of fingers
    R68.8  Other specified general symptoms and signs
  R69  Unknown and unspecified causes of morbidity
R70-R79  Abnormal findings on examination of blood, without diagnosis
  R70  Elevated erythrocyte sedimentation rate and abnormality of plasma viscosity
    R70.0  Elevated erythrocyte sedimentation rate
    R70.1  Abnormal plasma viscosity
  R71  Abnormality of red blood cells
  R72  Abnormality of white blood cells, not elsewhere classified
  R73  Elevated blood glucose level
    R73.0  Abnormal glucose tolerance test
    R73.9  Hyperglycaemia, unspecified
  R74  Abnormal serum enzyme levels
    R74.0  Elevation of levels of transaminase and lactic acid dehydrogenase [LDH]
    R74.8  Abnormal levels of other serum enzymes
    R74.9  Abnormal level of unspecified serum enzyme
  R75  Laboratory evidence of human immunodeficiency virus [HIV]
  R76  Other abnormal immunological findings in serum
    R76.0  Raised antibody titre
    R76.1  Abnormal reaction to tuberculin test
    R76.2  False-positive serological test for syphilis
    R76.8  Other specified abnormal immunological findings in serum
    R76.9  Abnormal immunological finding in serum, unspecified
  R77  Other abnormalities of plasma proteins
    R77.0  Abnormality of albumin
    R77.1  Abnormality of globulin
    R77.2  Abnormality of alphafetoprotein
    R77.8  Other specified abnormalities of plasma proteins
    R77.9  Abnormality of plasma protein, unspecified
  R78  Findings of drugs and other substances, not normally found in blood
    R78.0  Finding of alcohol in blood
    R78.1  Finding of opiate drug in blood
    R78.2  Finding of cocaine in blood
    R78.3  Finding of hallucinogen in blood
    R78.4  Finding of other drugs of addictive potential in blood
    R78.5  Finding of psychotropic drug in blood
    R78.6  Finding of steroid agent in blood
    R78.7  Finding of abnormal level of heavy metals in blood
    R78.8  Finding of other specified substances, not normally found in blood
    R78.9  Finding of unspecified substance, not normally found in blood
  R79  Other abnormal findings of blood chemistry
    R79.0  Abnormal level of blood mineral
    R79.8  Other specified abnormal findings of blood chemistry
    R79.9  Abnormal finding of blood chemistry, unspecified
R80-R82  Abnormal findings on examination of urine, without diagnosis
  R80  Isolated proteinuria
  R81  Glycosuria
  R82  Other abnormal findings in urine
    R82.0  Chyluria
    R82.1  Myoglobinuria
    R82.2  Biliuria
    R82.3  Haemoglobinuria
    R82.4  Acetonuria
    R82.5  Elevated urine levels of drugs, medicaments and biological substances
    R82.6  Abnormal urine levels of substances chiefly nonmedicinal as to source
    R82.7  Abnormal findings on microbiological examination of urine
    R82.8  Abnormal findings on cytological and histological examination of urine
    R82.9  Other and unspecified abnormal findings in urine
R83-R89  Abnormal findings on examination of other body fluids, substances and tissues, without diagnosis
  R83  Abnormal findings in cerebrospinal fluid
    R83.0  Abnormal findings in cerebrospinal fluid: Abnormal level of enzymes
    R83.1  Abnormal findings in cerebrospinal fluid: Abnormal level of hormones
    R83.2  Abnormal findings in cerebrospinal fluid: Abnormal level of other drugs, medicaments and biological substances
    R83.3  Abnormal findings in cerebrospinal fluid: Abnormal level of substances chiefly nonmedicinal as to source
    R83.4  Abnormal findings in cerebrospinal fluid: Abnormal immunological findings
    R83.5  Abnormal findings in cerebrospinal fluid: Abnormal microbiological findings
    R83.6  Abnormal findings in cerebrospinal fluid: Abnormal cytological findings
    R83.7  Abnormal findings in cerebrospinal fluid: Abnormal histological findings
    R83.8  Abnormal findings in cerebrospinal fluid: Other abnormal findings
    R83.9  Abnormal findings in cerebrospinal fluid: Unspecified abnormal finding
  R84  Abnormal findings in specimens from respiratory organs and thorax
    R84.0  Abnormal findings in specimens from respiratory organs and thorax: Abnormal level of enzymes
    R84.1  Abnormal findings in specimens from respiratory organs and thorax: Abnormal level of hormones
    R84.2  Abnormal findings in specimens from respiratory organs and thorax: Abnormal level of other drugs, medicaments and biological substances
    R84.3  Abnormal findings in specimens from respiratory organs and thorax: Abnormal level of substances chiefly nonmedicinal as to source
    R84.4  Abnormal findings in specimens from respiratory organs and thorax: Abnormal immunological findings
    R84.5  Abnormal findings in specimens from respiratory organs and thorax: Abnormal microbiological findings
    R84.6  Abnormal findings in specimens from respiratory organs and thorax: Abnormal cytological findings
    R84.7  Abnormal findings in specimens from respiratory organs and thorax: Abnormal histological findings
    R84.8  Abnormal findings in specimens from respiratory organs and thorax: Other abnormal findings
    R84.9  Abnormal findings in specimens from respiratory organs and thorax: Unspecified abnormal finding
  R85  Abnormal findings in specimens from digestive organs and abdominal cavity
    R85.0  Abnormal findings in specimens from digestive organs and abdominal cavity: Abnormal level of enzymes
    R85.1  Abnormal findings in specimens from digestive organs and abdominal cavity: Abnormal level of hormones
    R85.2  Abnormal findings in specimens from digestive organs and abdominal cavity: Abnormal level of other drugs, medicaments and biological substances
    R85.3  Abnormal findings in specimens from digestive organs and abdominal cavity: Abnormal level of substances chiefly nonmedicinal as to source
    R85.4  Abnormal findings in specimens from digestive organs and abdominal cavity: Abnormal immunological findings
    R85.5  Abnormal findings in specimens from digestive organs and abdominal cavity: Abnormal microbiological findings
    R85.6  Abnormal findings in specimens from digestive organs and abdominal cavity: Abnormal cytological findings
    R85.7  Abnormal findings in specimens from digestive organs and abdominal cavity: Abnormal histological findings
    R85.8  Abnormal findings in specimens from digestive organs and abdominal cavity: Other abnormal findings
    R85.9  Abnormal findings in specimens from digestive organs and abdominal cavity: Unspecified abnormal finding
  R86  Abnormal findings in specimens from male genital organs
    R86.0  Abnormal findings in specimens from male genital organs: Abnormal level of enzymes
    R86.1  Abnormal findings in specimens from male genital organs: Abnormal level of hormones
    R86.2  Abnormal findings in specimens from male genital organs: Abnormal level of other drugs, medicaments and biological substances
    R86.3  Abnormal findings in specimens from male genital organs: Abnormal level of substances chiefly nonmedicinal as to source
    R86.4  Abnormal findings in specimens from male genital organs: Abnormal immunological findings
    R86.5  Abnormal findings in specimens from male genital organs: Abnormal microbiological findings
    R86.6  Abnormal findings in specimens from male genital organs: Abnormal cytological findings
    R86.7  Abnormal findings in specimens from male genital organs: Abnormal histological findings
    R86.8  Abnormal findings in specimens from male genital organs: Other abnormal findings
    R86.9  Abnormal findings in specimens from male genital organs: Unspecified abnormal finding
  R87  Abnormal findings in specimens from female genital organs
    R87.0  Abnormal findings in specimens from female genital organs: Abnormal level of enzymes
    R87.1  Abnormal findings in specimens from female genital organs: Abnormal level of hormones
    R87.2  Abnormal findings in specimens from female genital organs: Abnormal level of other drugs, medicaments and biological substances
    R87.3  Abnormal findings in specimens from female genital organs: Abnormal level of substances chiefly nonmedicinal as to source
    R87.4  Abnormal findings in specimens from female genital organs: Abnormal immunological findings
    R87.5  Abnormal findings in specimens from female genital organs: Abnormal microbiological findings
    R87.6  Abnormal findings in specimens from female genital organs: Abnormal cytological findings
    R87.7  Abnormal findings in specimens from female genital organs: Abnormal histological findings
    R87.8  Abnormal findings in specimens from female genital organs: Other abnormal findings
    R87.9  Abnormal findings in specimens from female genital organs: Unspecified abnormal finding
  R89  Abnormal findings in specimens from other organs, systems and tissues
    R89.0  Abnormal findings in specimens from other organs, systems and tissues: Abnormal level of enzymes
    R89.1  Abnormal findings in specimens from other organs, systems and tissues: Abnormal level of hormones
    R89.2  Abnormal findings in specimens from other organs, systems and tissues: Abnormal level of other drugs, medicaments and biological substances
    R89.3  Abnormal findings in specimens from other organs, systems and tissues: Abnormal level of substances chiefly nonmedicinal as to source
    R89.4  Abnormal findings in specimens from other organs, systems and tissues: Abnormal immunological findings
    R89.5  Abnormal findings in specimens from other organs, systems and tissues: Abnormal microbiological findings
    R89.6  Abnormal findings in specimens from other organs, systems and tissues: Abnormal cytological findings
    R89.7  Abnormal findings in specimens from other organs, systems and tissues: Abnormal histological findings
    R89.8  Abnormal findings in specimens from other organs, systems and tissues: Other abnormal findings
    R89.9  Abnormal findings in specimens from other organs, systems and tissues: Unspecified abnormal finding
R90-R94  Abnormal findings on diagnostic imaging and in function studies, without diagnosis
  R90  Abnormal findings on diagnostic imaging of central nervous system
    R90.0  Intracranial space-occupying lesion
    R90.8  Other abnormal findings on diagnostic imaging of central nervous system
  R91  Abnormal findings on diagnostic imaging of lung
  R92  Abnormal findings on diagnostic imaging of breast
  R93  Abnormal findings on diagnostic imaging of other body structures
    R93.0  Abnormal findings on diagnostic imaging of skull and head, not elsewhere classified
    R93.1  Abnormal findings on diagnostic imaging of heart and coronary circulation
    R93.2  Abnormal findings on diagnostic imaging of liver and biliary tract
    R93.3  Abnormal findings on diagnostic imaging of other parts of digestive tract
    R93.4  Abnormal findings on diagnostic imaging of urinary organs
    R93.5  Abnormal findings on diagnostic imaging of other abdominal regions, including retroperitoneum
    R93.6  Abnormal findings on diagnostic imaging of limbs
    R93.7  Abnormal findings on diagnostic imaging of other parts of musculoskeletal system
    R93.8  Abnormal findings on diagnostic imaging of other specified body structures
  R94  Abnormal results of function studies
    R94.0  Abnormal results of function studies of central nervous system
    R94.1  Abnormal results of function studies of peripheral nervous system and special senses
    R94.2  Abnormal results of pulmonary function studies
    R94.3  Abnormal results of cardiovascular function studies
    R94.4  Abnormal results of kidney function studies
    R94.5  Abnormal results of liver function studies
    R94.6  Abnormal results of thyroid function studies
    R94.7  Abnormal results of other endocrine function studies
    R94.8  Abnormal results of function studies of other organs and systems
R95-R99  Ill-defined and unknown causes of mortality
  R95  Sudden infant death syndrome
  R96  Other sudden death, cause unknown
    R96.0  Instantaneous death
    R96.1  Death occurring less than 24 hours from onset of symptoms, not otherwise explained
  R98  Unattended death
  R99  Other ill-defined and unspecified causes of mortality

19. Injury, poisoning and certain other consequences of external causes (S00-T98)
S00-S09  Injuries to the head
  S00  Superficial injury of head
    S00.0  Superficial injury of scalp
    S00.1  Contusion of eyelid and periocular area
    S00.2  Other superficial injuries of eyelid and periocular area
    S00.3  Superficial injury of nose
    S00.4  Superficial injury of ear
    S00.5  Superficial injury of lip and oral cavity
    S00.7  Multiple superficial injuries of head
    S00.8  Superficial injury of other parts of head
    S00.9  Superficial injury of head, part unspecified
  S01  Open wound of head
    S01.0  Open wound of scalp
    S01.1  Open wound of eyelid and periocular area
    S01.2  Open wound of nose
    S01.3  Open wound of ear
    S01.4  Open wound of cheek and temporomandibular area
    S01.5  Open wound of lip and oral cavity
    S01.7  Multiple open wounds of head
    S01.8  Open wound of other parts of head
    S01.9  Open wound of head, part unspecified
  S02  Fracture of skull and facial bones
    S02.0  Fracture of vault of skull
    S02.1  Fracture of base of skull
    S02.2  Fracture of nasal bones
    S02.3  Fracture of orbital floor
    S02.4  Fracture of malar and maxillary bones
    S02.5  Fracture of tooth
    S02.6  Fracture of mandible
    S02.7  Multiple fractures involving skull and facial bones
    S02.8  Fractures of other skull and facial bones
    S02.9  Fracture of skull and facial bones, part unspecified
  S03  Dislocation, sprain and strain of joints and ligaments of head
    S03.0  Dislocation of jaw
    S03.1  Dislocation of septal cartilage of nose
    S03.2  Dislocation of tooth
    S03.3  Dislocation of other and unspecified parts of head
    S03.4  Sprain and strain of jaw
    S03.5  Sprain and strain of joints and ligaments of other and unspecified parts of head
  S04  Injury of cranial nerves
    S04.0  Injury of optic nerve and pathways
    S04.1  Injury of oculomotor nerve
    S04.2  Injury of trochlear nerve
    S04.3  Injury of trigeminal nerve
    S04.4  Injury of abducent nerve
    S04.5  Injury of facial nerve
    S04.6  Injury of acoustic nerve
    S04.7  Injury of accessory nerve
    S04.8  Injury of other cranial nerves
    S04.9  Injury of unspecified cranial nerve
  S05  Injury of eye and orbit
    S05.0  Injury of conjunctiva and corneal abrasion without mention of foreign body
    S05.1  Contusion of eyeball and orbital tissues
    S05.2  Ocular laceration and rupture with prolapse or loss of intraocular tissue
    S05.3  Ocular laceration without prolapse or loss of intraocular tissue
    S05.4  Penetrating wound of orbit with or without foreign body
    S05.5  Penetrating wound of eyeball with foreign body
    S05.6  Penetrating wound of eyeball without foreign body
    S05.7  Avulsion of eye
    S05.8  Other injuries of eye and orbit
    S05.9  Injury of eye and orbit, unspecified
  S06  Intracranial injury
    S06.0  Concussion
    S06.1  Traumatic cerebral oedema
    S06.2  Diffuse brain injury
    S06.3  Focal brain injury
    S06.4  Epidural haemorrhage
    S06.5  Traumatic subdural haemorrhage
    S06.6  Traumatic subarachnoid haemorrhage
    S06.7  Intracranial injury with prolonged coma
    S06.8  Other intracranial injuries
    S06.9  Intracranial injury, unspecified
  S07  Crushing injury of head
    S07.0  Crushing injury of face
    S07.1  Crushing injury of skull
    S07.8  Crushing injury of other parts of head
    S07.9  Crushing injury of head, part unspecified
  S08  Traumatic amputation of part of head
    S08.0  Avulsion of scalp
    S08.1  Traumatic amputation of ear
    S08.8  Traumatic amputation of other parts of head
    S08.9  Traumatic amputation of unspecified part of head
  S09  Other and unspecified injuries of head
    S09.0  Injury of blood vessels of head, not elsewhere classified
    S09.1  Injury of muscle and tendon of head
    S09.2  Traumatic rupture of ear drum
    S09.7  Multiple injuries of head
    S09.8  Other specified injuries of head
    S09.9  Unspecified injury of head
S10-S19  Injuries to the neck
  S10  Superficial injury of neck
    S10.0  Contusion of throat
    S10.1  Other and unspecified superficial injuries of throat
    S10.7  Multiple superficial injuries of neck
    S10.8  Superficial injury of other parts of neck
    S10.9  Superficial injury of neck, part unspecified
  S11  Open wound of neck
    S11.0  Open wound involving larynx and trachea
    S11.1  Open wound involving thyroid gland
    S11.2  Open wound involving pharynx and cervical oesophagus
    S11.7  Multiple open wounds of neck
    S11.8  Open wound of other parts of neck
    S11.9  Open wound of neck, part unspecified
  S12  Fracture of neck
    S12.0  Fracture of first cervical vertebra
    S12.1  Fracture of second cervical vertebra
    S12.2  Fracture of other specified cervical vertebra
    S12.7  Multiple fractures of cervical spine
    S12.8  Fracture of other parts of neck
    S12.9  Fracture of neck, part unspecified
  S13  Dislocation, sprain and strain of joints and ligaments at neck level
    S13.0  Traumatic rupture of cervical intervertebral disc
    S13.1  Dislocation of cervical vertebra
    S13.2  Dislocation of other and unspecified parts of neck
    S13.3  Multiple dislocations of neck
    S13.4  Sprain and strain of cervical spine
    S13.5  Sprain and strain of thyroid region
    S13.6  Sprain and strain of joints and ligaments of other and unspecified parts of neck
  S14  Injury of nerves and spinal cord at neck level
    S14.0  Concussion and oedema of cervical spinal cord
    S14.1  Other and unspecified injuries of cervical spinal cord
    S14.2  Injury of nerve root of cervical spine
    S14.3  Injury of brachial plexus
    S14.4  Injury of peripheral nerves of neck
    S14.5  Injury of cervical sympathetic nerves
    S14.6  Injury of other and unspecified nerves of neck
  S15  Injury of blood vessels at neck level
    S15.0  Injury of carotid artery
    S15.1  Injury of vertebral artery
    S15.2  Injury of external jugular vein
    S15.3  Injury of internal jugular vein
    S15.7  Injury of multiple blood vessels at neck level
    S15.8  Injury of other blood vessels at neck level
    S15.9  Injury of unspecified blood vessel at neck level
  S16  Injury of muscle and tendon at neck level
  S17  Crushing injury of neck
    S17.0  Crushing injury of larynx and trachea
    S17.8  Crushing injury of other parts of neck
    S17.9  Crushing injury of neck, part unspecified
  S18  Traumatic amputation at neck level
  S19  Other and unspecified injuries of neck
    S19.7  Multiple injuries of neck
    S19.8  Other specified injuries of neck
    S19.9  Unspecified injury of neck
S20-S29  Injuries to the thorax
  S20  Superficial injury of thorax
    S20.0  Contusion of breast
    S20.1  Other and unspecified superficial injuries of breast
    S20.2  Contusion of thorax
    S20.3  Other superficial injuries of front wall of thorax
    S20.4  Other superficial injuries of back wall of thorax
    S20.7  Multiple superficial injuries of thorax
    S20.8  Superficial injury of other and unspecified parts of thorax
  S21  Open wound of thorax
    S21.0  Open wound of breast
    S21.1  Open wound of front wall of thorax
    S21.2  Open wound of back wall of thorax
    S21.7  Multiple open wounds of thoracic wall
    S21.8  Open wound of other parts of thorax
    S21.9  Open wound of thorax, part unspecified
  S22  Fracture of rib(s), sternum and thoracic spine
    S22.0  Fracture of thoracic vertebra
    S22.1  Multiple fractures of thoracic spine
    S22.2  Fracture of sternum
    S22.3  Fracture of rib
    S22.4  Multiple fractures of ribs
    S22.5  Flail chest
    S22.8  Fracture of other parts of bony thorax
    S22.9  Fracture of bony thorax, part unspecified
  S23  Dislocation, sprain and strain of joints and ligaments of thorax
    S23.0  Traumatic rupture of thoracic intervertebral disc
    S23.1  Dislocation of thoracic vertebra
    S23.2  Dislocation of other and unspecified parts of thorax
    S23.3  Sprain and strain of thoracic spine
    S23.4  Sprain and strain of ribs and sternum
    S23.5  Sprain and strain of other and unspecified parts of thorax
  S24  Injury of nerves and spinal cord at thorax level
    S24.0  Concussion and oedema of thoracic spinal cord
    S24.1  Other and unspecified injuries of thoracic spinal cord
    S24.2  Injury of nerve root of thoracic spine
    S24.3  Injury of peripheral nerves of thorax
    S24.4  Injury of thoracic sympathetic nerves
    S24.5  Injury of other nerves of thorax
    S24.6  Injury of unspecified nerve of thorax
  S25  Injury of blood vessels of thorax
    S25.0  Injury of thoracic aorta
    S25.1  Injury of innominate or subclavian artery
    S25.2  Injury of superior vena cava
    S25.3  Injury of innominate or subclavian vein
    S25.4  Injury of pulmonary blood vessels
    S25.5  Injury of intercostal blood vessels
    S25.7  Injury of multiple blood vessels of thorax
    S25.8  Injury of other blood vessels of thorax
    S25.9  Injury of unspecified blood vessel of thorax
  S26  Injury of heart
    S26.0  Injury of heart with haemopericardium
    S26.8  Other injuries of heart
    S26.9  Injury of heart, unspecified
  S27  Injury of other and unspecified intrathoracic organs
    S27.0  Traumatic pneumothorax
    S27.1  Traumatic haemothorax
    S27.2  Traumatic haemopneumothorax
    S27.3  Other injuries of lung
    S27.4  Injury of bronchus
    S27.5  Injury of thoracic trachea
    S27.6  Injury of pleura
    S27.7  Multiple injuries of intrathoracic organs
    S27.8  Injury of other specified intrathoracic organs
    S27.9  Injury of unspecified intrathoracic organ
  S28  Crushing injury of thorax and traumatic amputation of part of thorax
    S28.0  Crushed chest
    S28.1  Traumatic amputation of part of thorax
  S29  Other and unspecified injuries of thorax
    S29.0  Injury of muscle and tendon at thorax level
    S29.7  Multiple injuries of thorax
    S29.8  Other specified injuries of thorax
    S29.9  Unspecified injury of thorax
S30-S39  Injuries to the abdomen, lower back, lumbar spine and pelvis
  S30  Superficial injury of abdomen, lower back and pelvis
    S30.0  Contusion of lower back and pelvis
    S30.1  Contusion of abdominal wall
    S30.2  Contusion of external genital organs
    S30.7  Multiple superficial injuries of abdomen, lower back and pelvis
    S30.8  Other superficial injuries of abdomen, lower back and pelvis
    S30.9  Superficial injury of abdomen, lower back and pelvis, part unspecified
  S31  Open wound of abdomen, lower back and pelvis
    S31.0  Open wound of lower back and pelvis
    S31.1  Open wound of abdominal wall
    S31.2  Open wound of penis
    S31.3  Open wound of scrotum and testes
    S31.4  Open wound of vagina and vulva
    S31.5  Open wound of other and unspecified external genital organs
    S31.7  Multiple open wounds of abdomen, lower back and pelvis
    S31.8  Open wound of other and unspecified parts of abdomen
  S32  Fracture of lumbar spine and pelvis
    S32.0  Fracture of lumbar vertebra
    S32.1  Fracture of sacrum
    S32.2  Fracture of coccyx
    S32.3  Fracture of ilium
    S32.4  Fracture of acetabulum
    S32.5  Fracture of pubis
    S32.7  Multiple fractures of lumbar spine and pelvis
    S32.8  Fracture of other and unspecified parts of lumbar spine and pelvis
  S33  Dislocation, sprain and strain of joints and ligaments of lumbar spine and pelvis
    S33.0  Traumatic rupture of lumbar intervertebral disc
    S33.1  Dislocation of lumbar vertebra
    S33.2  Dislocation of sacroiliac and sacrococcygeal joint
    S33.3  Dislocation of other and unspecified parts of lumbar spine and pelvis
    S33.4  Traumatic rupture of symphysis pubis
    S33.5  Sprain and strain of lumbar spine
    S33.6  Sprain and strain of sacroiliac joint
    S33.7  Sprain and strain of other and unspecified parts of lumbar spine and pelvis
  S34  Injury of nerves and lumbar spinal cord at abdomen, lower back and pelvis level
    S34.0  Concussion and oedema of lumbar spinal cord
    S34.1  Other injury of lumbar spinal cord
    S34.2  Injury of nerve root of lumbar and sacral spine
    S34.3  Injury of cauda equina
    S34.4  Injury of lumbosacral plexus
    S34.5  Injury of lumbar, sacral and pelvic sympathetic nerves
    S34.6  Injury of peripheral nerve(s) of abdomen, lower back and pelvis
    S34.8  Injury of other and unspecified nerves at abdomen, lower back and pelvis level
  S35  Injury of blood vessels at abdomen, lower back and pelvis level
    S35.0  Injury of abdominal aorta
    S35.1  Injury of inferior vena cava
    S35.2  Injury of coeliac or mesenteric artery
    S35.3  Injury of portal or splenic vein
    S35.4  Injury of renal blood vessels
    S35.5  Injury of iliac blood vessels
    S35.7  Injury of multiple blood vessels at abdomen, lower back and pelvis level
    S35.8  Injury of other blood vessels at abdomen, lower back and pelvis level
    S35.9  Injury of unspecified blood vessel at abdomen, lower back and pelvis level
  S36  Injury of intra-abdominal organs
    S36.0  Injury of spleen
    S36.1  Injury of liver or gallbladder
    S36.2  Injury of pancreas
    S36.3  Injury of stomach
    S36.4  Injury of small intestine
    S36.5  Injury of colon
    S36.6  Injury of rectum
    S36.7  Injury of multiple intra-abdominal organs
    S36.8  Injury of other intra-abdominal organs
    S36.9  Injury of unspecified intra-abdominal organ
  S37  Injury of urinary and pelvic organs
    S37.0  Injury of kidney
    S37.1  Injury of ureter
    S37.2  Injury of bladder
    S37.3  Injury of urethra
    S37.4  Injury of ovary
    S37.5  Injury of fallopian tube
    S37.6  Injury of uterus
    S37.7  Injury of multiple pelvic organs
    S37.8  Injury of other pelvic organs
    S37.9  Injury of unspecified pelvic organ
  S38  Crushing injury and traumatic amputation of part of abdomen, lower back and pelvis
    S38.0  Crushing injury of external genital organs
    S38.1  Crushing injury of other and unspecified parts of abdomen, lower back and pelvis
    S38.2  Traumatic amputation of external genital organs
    S38.3  Traumatic amputation of other and unspecified parts of abdomen, lower back and pelvis
  S39  Other and unspecified injuries of abdomen, lower back and pelvis
    S39.0  Injury of muscle and tendon of abdomen, lower back and pelvis
    S39.6  Injury of intra-abdominal organ(s) with pelvic organ(s)
    S39.7  Other multiple injuries of abdomen, lower back and pelvis
    S39.8  Other specified injuries of abdomen, lower back and pelvis
    S39.9  Unspecified injury of abdomen, lower back and pelvis
S40-S49  Injuries to the shoulder and upper arm
  S40  Superficial injury of shoulder and upper arm
    S40.0  Contusion of shoulder and upper arm
    S40.7  Multiple superficial injuries of shoulder and upper arm
    S40.8  Other superficial injuries of shoulder and upper arm
    S40.9  Superficial injury of shoulder and upper arm, unspecified
  S41  Open wound of shoulder and upper arm
    S41.0  Open wound of shoulder
    S41.1  Open wound of upper arm
    S41.7  Multiple open wounds of shoulder and upper arm
    S41.8  Open wound of other and unspecified parts of shoulder girdle
  S42  Fracture of shoulder and upper arm
    S42.0  Fracture of clavicle
    S42.1  Fracture of scapula
    S42.2  Fracture of upper end of humerus
    S42.3  Fracture of shaft of humerus
    S42.4  Fracture of lower end of humerus
    S42.7  Multiple fractures of clavicle, scapula and humerus
    S42.8  Fracture of other parts of shoulder and upper arm
    S42.9  Fracture of shoulder girdle, part unspecified
  S43  Dislocation, sprain and strain of joints and ligaments of shoulder girdle
    S43.0  Dislocation of shoulder joint
    S43.1  Dislocation of acromioclavicular joint
    S43.2  Dislocation of sternoclavicular joint
    S43.3  Dislocation of other and unspecified parts of shoulder girdle
    S43.4  Sprain and strain of shoulder joint
    S43.5  Sprain and strain of acromioclavicular joint
    S43.6  Sprain and strain of sternoclavicular joint
    S43.7  Sprain and strain of other and unspecified parts of shoulder girdle
  S44  Injury of nerves at shoulder and upper arm level
    S44.0  Injury of ulnar nerve at upper arm level
    S44.1  Injury of median nerve at upper arm level
    S44.2  Injury of radial nerve at upper arm level
    S44.3  Injury of axillary nerve
    S44.4  Injury of musculocutaneous nerve
    S44.5  Injury of cutaneous sensory nerve at shoulder and upper arm level
    S44.7  Injury of multiple nerves at shoulder and upper arm level
    S44.8  Injury of other nerves at shoulder and upper arm level
    S44.9  Injury of unspecified nerve at shoulder and upper arm level
  S45  Injury of blood vessels at shoulder and upper arm level
    S45.0  Injury of axillary artery
    S45.1  Injury of brachial artery
    S45.2  Injury of axillary or brachial vein
    S45.3  Injury of superficial vein at shoulder and upper arm level
    S45.7  Injury of multiple blood vessels at shoulder and upper arm level
    S45.8  Injury of other blood vessels at shoulder and upper arm level
    S45.9  Injury of unspecified blood vessel at shoulder and upper arm level
  S46  Injury of muscle and tendon at shoulder and upper arm level
    S46.0  Injury of muscle(s) and tendon(s) of the rotator cuff of shoulder
    S46.1  Injury of muscle and tendon of long head of biceps
    S46.2  Injury of muscle and tendon of other parts of biceps
    S46.3  Injury of muscle and tendon of triceps
    S46.7  Injury of multiple muscles and tendons at shoulder and upper arm level
    S46.8  Injury of other muscles and tendons at shoulder and upper arm level
    S46.9  Injury of unspecified muscle and tendon at shoulder and upper arm level
  S47  Crushing injury of shoulder and upper arm
  S48  Traumatic amputation of shoulder and upper arm
    S48.0  Traumatic amputation at shoulder joint
    S48.1  Traumatic amputation at level between shoulder and elbow
    S48.9  Traumatic amputation of shoulder and upper arm, level unspecified
  S49  Other and unspecified injuries of shoulder and upper arm
    S49.7  Multiple injuries of shoulder and upper arm
    S49.8  Other specified injuries of shoulder and upper arm
    S49.9  Unspecified injury of shoulder and upper arm
S50-S59  Injuries to the elbow and forearm
  S50  Superficial injury of forearm
    S50.0  Contusion of elbow
    S50.1  Contusion of other and unspecified parts of forearm
    S50.7  Multiple superficial injuries of forearm
    S50.8  Other superficial injuries of forearm
    S50.9  Superficial injury of forearm, unspecified
  S51  Open wound of forearm
    S51.0  Open wound of elbow
    S51.7  Multiple open wounds of forearm
    S51.8  Open wound of other parts of forearm
    S51.9  Open wound of forearm, part unspecified
  S52  Fracture of forearm
    S52.0  Fracture of upper end of ulna
    S52.1  Fracture of upper end of radius
    S52.2  Fracture of shaft of ulna
    S52.3  Fracture of shaft of radius
    S52.4  Fracture of shafts of both ulna and radius
    S52.5  Fracture of lower end of radius
    S52.6  Fracture of lower end of both ulna and radius
    S52.7  Multiple fractures of forearm
    S52.8  Fracture of other parts of forearm
    S52.9  Fracture of forearm, part unspecified
  S53  Dislocation, sprain and strain of joints and ligaments of elbow
    S53.0  Dislocation of radial head
    S53.1  Dislocation of elbow, unspecified
    S53.2  Traumatic rupture of radial collateral ligament
    S53.3  Traumatic rupture of ulnar collateral ligament
    S53.4  Sprain and strain of elbow
  S54  Injury of nerves at forearm level
    S54.0  Injury of ulnar nerve at forearm level
    S54.1  Injury of median nerve at forearm level
    S54.2  Injury of radial nerve at forearm level
    S54.3  Injury of cutaneous sensory nerve at forearm level
    S54.7  Injury of multiple nerves at forearm level
    S54.8  Injury of other nerves at forearm level
    S54.9  Injury of unspecified nerve at forearm level
  S55  Injury of blood vessels at forearm level
    S55.0  Injury of ulnar artery at forearm level
    S55.1  Injury of radial artery at forearm level
    S55.2  Injury of vein at forearm level
    S55.7  Injury of multiple blood vessels at forearm level
    S55.8  Injury of other blood vessels at forearm level
    S55.9  Injury of unspecified blood vessel at forearm level
  S56  Injury of muscle and tendon at forearm level
    S56.0  Injury of flexor muscle and tendon of thumb at forearm level
    S56.1  Injury of long flexor muscle and tendon of other finger(s) at forearm level
    S56.2  Injury of other flexor muscle and tendon at forearm level
    S56.3  Injury of extensor or abductor muscles and tendons of thumb at forearm level
    S56.4  Injury of extensor muscle and tendon of other finger(s) at forearm level
    S56.5  Injury of other extensor muscle and tendon at forearm level
    S56.7  Injury of multiple muscles and tendons at forearm level
    S56.8  Injury of other and unspecified muscles and tendons at forearm level
  S57  Crushing injury of forearm
    S57.0  Crushing injury of elbow
    S57.8  Crushing injury of other parts of forearm
    S57.9  Crushing injury of forearm, part unspecified
  S58  Traumatic amputation of forearm
    S58.0  Traumatic amputation at elbow level
    S58.1  Traumatic amputation at level between elbow and wrist
    S58.9  Traumatic amputation of forearm, level unspecified
  S59  Other and unspecified injuries of forearm
    S59.7  Multiple injuries of forearm
    S59.8  Other specified injuries of forearm
    S59.9  Unspecified injury of forearm
S60-S69  Injuries to the wrist and hand
  S60  Superficial injury of wrist and hand
    S60.0  Contusion of finger(s) without damage to nail
    S60.1  Contusion of finger(s) with damage to nail
    S60.2  Contusion of other parts of wrist and hand
    S60.7  Multiple superficial injuries of wrist and hand
    S60.8  Other superficial injuries of wrist and hand
    S60.9  Superficial injury of wrist and hand, unspecified
  S61  Open wound of wrist and hand
    S61.0  Open wound of finger(s) without damage to nail
    S61.1  Open wound of finger(s) with damage to nail
    S61.7  Multiple open wounds of wrist and hand
    S61.8  Open wound of other parts of wrist and hand
    S61.9  Open wound of wrist and hand part, part unspecified
  S62  Fracture at wrist and hand level
    S62.0  Fracture of navicular [scaphoid] bone of hand
    S62.1  Fracture of other carpal bone(s)
    S62.2  Fracture of first metacarpal bone
    S62.3  Fracture of other metacarpal bone
    S62.4  Multiple fractures of metacarpal bones
    S62.5  Fracture of thumb
    S62.6  Fracture of other finger
    S62.7  Multiple fractures of fingers
    S62.8  Fracture of other and unspecified parts of wrist and hand
  S63  Dislocation, sprain and strain of joints and ligaments at wrist and hand level
    S63.0  Dislocation of wrist
    S63.1  Dislocation of finger
    S63.2  Multiple dislocations of fingers
    S63.3  Traumatic rupture of ligament of wrist and carpus
    S63.4  Traumatic rupture of ligament of finger at metacarpophalangeal and interphalangeal joint(s)
    S63.5  Sprain and strain of wrist
    S63.6  Sprain and strain of finger(s)
    S63.7  Sprain and strain of other and unspecified parts of hand
  S64  Injury of nerves at wrist and hand level
    S64.0  Injury of ulnar nerve at wrist and hand level
    S64.1  Injury of median nerve at wrist and hand level
    S64.2  Injury of radial nerve at wrist and hand level
    S64.3  Injury of digital nerve of thumb
    S64.4  Injury of digital nerve of other finger
    S64.7  Injury of multiple nerves at wrist and hand level
    S64.8  Injury of other nerves at wrist and hand level
    S64.9  Injury of unspecified nerve at wrist and hand level
  S65  Injury of blood vessels at wrist and hand level
    S65.0  Injury of ulnar artery at wrist and hand level
